SynGO synapse annotation of Cyth2
GO-CAM causal activity model. Organism: Mus musculus.
Rationale: Fig1 shows the localization of cytohesin-2 (ARNO) in mouse hippocampus CA1 region. Panel P shows immunogold localization to spines (PSD is visible, indicating glutamate synapse) by EM, and the immunogold reactivity for cytohesin-2 is quantified in panel Q, showing the highest density in spines.. Experimental description: Figure legend "Cellular and subcellular localization of cytohesin-2 in the mousebrain. "
Gene products: Cyth2

Annotated activities:
1. activity of Cyth2 [electron microscopy, immunodetection assay: PMID 30151872]
   occurs in: postsynapse (part of glutamatergic synapse (part of hippocampal formation)) [PMID 30151872]